L-Tryptophan <=> 3-(Aminomethyl)indole
KEGG reaction R12957

Equation:
L-Tryptophan <=> 3-(Aminomethyl)indole

Compounds:
  L-Tryptophan (C00078, C11H12N2O2)
  3-(Aminomethyl)indole (C21601, C9H10N2)

Pathways:
  Biosynthesis of various plant secondary metabolites (map00999)
  Biosynthesis of secondary metabolites (map01110)

Comment:
  unclear reaction

References:
  Larsson KA et al. N-Methyltransferase involved in gramine biosynthesis in barley: cloning and characterization. Phytochemistry 67:2002-8 (2006) PMID:16930646
